Organism: Homo sapiens
Cofactors: FAD
EC: 1.5.1.20
Copies in the complex: 2

## Reactions catalysed
5,10-Methylene-THF + NADH => 5-Methyltetrahydrofolic acid + NAD

## Function
Catalyzes the conversion of 5,10-methylenetetrahydrofolate to 5-methyltetrahydrofolate, a co-substrate for homocysteine remethylation to methionine.

Enzyme or complex: Methylenetetrahydrofolate reductase (MTHFR, UniProt P42898)